Causal activity model. Organism: Mus musculus.

1. activity of Ext1 [mutant phenotype: PMID 23958822]
   is causally upstream of or within multicellular organism growth [mutant phenotype: PMID 23958822]
2. activity of Ext1 [mutant phenotype: PMID 23958822]
   is causally upstream of or within step 3 (growth plate cartilage chondrocyte growth) [mutant phenotype: PMID 23958822]
3. growth plate cartilage chondrocyte growth
   part of: bone trabecula morphogenesis (part of endochondral ossification) [PMID 23958822]
4. activity of Ext1 [mutant phenotype: PMID 23958822]
   is causally upstream of or within step 5 (cartilage development involved in endochondral bone morphogenesis) [mutant phenotype: PMID 23958822]
5. cartilage development involved in endochondral bone morphogenesis
   part of: bone trabecula morphogenesis (part of endochondral ossification) [PMID 23958822]
6. activity of Ext1 [mutant phenotype: PMID 23958822]
   is causally upstream of or within step 7 (chondrocyte hypertrophy) [mutant phenotype: PMID 23958822]
7. chondrocyte hypertrophy
   part of: bone trabecula morphogenesis (part of endochondral ossification) [PMID 23958822]
8. activity of Ext1 [mutant phenotype: PMID 23958822]
   is causally upstream of or within gene expression [mutant phenotype: PMID 23958822] (low expression of collagen X and MMP-13)
9. activity of Ext1 [mutant phenotype: PMID 23958822]
   is causally upstream of or within endochondral ossification [mutant phenotype: PMID 23958822]

Gene products: Ext1

Model: Ext1 mouse PMID:23958822